D-Ribulose5-phosphate (cpd00171) in ModelSEED biochemistry

formula C5H9O8P, charge -2, mass 229.0; SMILES O=C(CO)[C@H](O)[C@H](O)COP(=O)([O-])[O-]; InChIKey FNZLKVNUWIIPSJ-UHNVWZDZSA-L

Synonyms: 5-O-phosphonato-D-ribulose; D-Ribulose 5-phosphate; D-ribulose 5-phosphate; D-ribulose-5-P; ribulose-5P

KEGG C00199; MetaCyc RIBULOSE-5P; ChEBI 58121; BiGG ru5p__D

Formed in:
- ribose-5-phosphate <=> D-Ribulose5-phosphate (rxn00777, EC 5.3.1.6)
- NAD + Ribitol 5-phosphate <=> NADH + H+ + D-Ribulose5-phosphate (rxn01112, EC 1.1.1.137)
- NADP + Ribitol 5-phosphate <=> NADPH + H+ + D-Ribulose5-phosphate (rxn01113, EC 1.1.1.137, 1.1.1.405)
- ATP + D-Ribulose <=> ADP + H+ + D-Ribulose5-phosphate (rxn01114, EC 2.7.1.16, 2.7.1.47)
- NADP + 6-Phospho-D-gluconate <=> NADPH + CO2 + D-Ribulose5-phosphate (rxn01115, EC 1.1.1.351, 1.1.1.44)
- D-Arabinose5-phosphate <=> D-Ribulose5-phosphate (rxn01117, EC 5.3.1.13)
- NAD + 6-Phospho-D-gluconate <=> NADH + CO2 + D-Ribulose5-phosphate (rxn11040, EC 1.1.1.343, 1.1.1.44)
- alpha-D-Ribose 5-phosphate <=> D-Ribulose5-phosphate (rxn15114, EC 5.3.1.6)
- ATP + alpha-D-Ribulose <=> ADP + H+ + D-Ribulose5-phosphate (rxn15219, EC 2.7.1.16)
- Pyridoxal phosphate + L-Glutamate => L-Glutamine + Glyceraldehyde3-phosphate + D-Ribulose5-phosphate (rxn15678)
- 6-Phospho-D-gluconate + NAD-P-OR-NOP <=> CO2 + D-Ribulose5-phosphate + NADH-P-OR-NOP (rxn19016, EC 1.1.1.351, 1.1.1.44)
- Ribitol 5-phosphate + NAD-P-OR-NOP <=> H+ + D-Ribulose5-phosphate + NADH-P-OR-NOP (rxn20778, EC 1.1.1.137)
- NAD + D-arabitol 5-phosphate <=> NADH + H+ + D-Ribulose5-phosphate (rxn21404, EC 1.1.1.-)
- Glyceraldehyde3-phosphate => D-Ribulose5-phosphate (rxn23807)
- D-Ribulose5-phosphate [inside] <=> D-Ribulose5-phosphate [outside] (rxn33829)
- Pyridoxal phosphate + L-Glutamate => L-Glutamine + Glycerone-phosphate + D-Ribulose5-phosphate (rxn38690, EC 2.4.2.-)
- 1-deoxy-D-xylulose5-phosphate => D-Ribulose5-phosphate (rxn60094)
Consumed in:
- ATP + D-Ribulose5-phosphate <=> ADP + H+ + D-Ribulose 1,5-bisphosphate (rxn01111, EC 2.7.1.19)
- D-Ribulose5-phosphate <=> D-Xylulose5-phosphate (rxn01116, EC 5.1.3.1)
- Formaldehyde + D-Ribulose5-phosphate <=> D-arabino-6-Phospho-hex-3-ulose (rxn03643, EC 4.1.2.43)
- D-Ribulose5-phosphate => Formate + H+ + 3-4-dihydroxy-2-butanone4-phosphate (rxn05040, EC 4.1.99.12)
- L-Glutamine + Glyceraldehyde3-phosphate + D-Ribulose5-phosphate => 3 H2O + Phosphate + Pyridoxal phosphate + L-Glutamate + H+ (rxn05144)
- D-Ribulose5-phosphate <=> L-Xylulose 5-phosphate (rxn30768)
- L-Tyrosine + D-Ribulose5-phosphate => H2O + Phosphate + Formaldehyde + H+ + Acetol + (2S)-3-(4-hydroxyphenyl)-2-isocyanopropanoate (rxn42764, EC 4.1.99.24)
- L-Tryptophan + D-Ribulose5-phosphate => H2O + Phosphate + Formaldehyde + H+ + Acetol + (2S)-3-(1H-indol-3-yl)-2-isocyanopropanoate (rxn42838, EC 4.1.99.25)
- NADH + H+ + D-Ribulose5-phosphate => H2O + NAD + 1-deoxy-D-xylulose5-phosphate (rxn43627)
- D-Ribulose5-phosphate => Formate + H+ + (2S)-2-hydroxy-3-oxobutyl phosphate (rxn49209)
- CTP + H+ + D-Ribulose5-phosphate <=> PPi + CDP-D-ribulose (rxn53537)
- 2 H+ + D-Ribulose5-phosphate + Donor-H2 <=> H2O + 1-deoxy-D-xylulose5-phosphate + Sulfur-Acceptors (rxn54188)